Pathway figure: Models depicting the multifaceted role of Mte1 in RF repair and CO promotion
Paper: Differential regulation of the anti-crossover and replication fork regression activities of Mph1 by Mte1. Xiaoyu Xue, et al. Genes Dev. 2016 Mar 15;30(6):687-699. PMC4803054, F7
Possible Homo sapiens genes, matched automatically to the figure's text: SMC5, SMC6, RMI1

Caption: Models depicting the multifaceted role of Mte1 in RF repair and CO promotion. (A) The role of Mte1 in Mph1-mediated RF repair. (TLS) Translesion DNA synthesis; (TS) template switch; (DHJ) double HJ. For review, see ). (B) During HR, Mte1 promotes CO formation by channeling the Rad51-made D-loop intermediate into the DSBR pathway. For review, see ).
